Testosterone
Gallus gallus, Comparative Toxicogenomics Database, MeSH D013739

Testosterone results in decreased expression of mRNA:
- AR (PMID 21536043)
- POMC (PMID 20850559)

Testosterone results in increased activity of protein:
- AR (PMID 26318274)

Testosterone results in increased expression of mRNA:
- NPSR1 (PMID 20850559)

Testosterone results in increased expression of protein:
- NPSR1 (PMID 20850559)

Interactions in context:
- 1,3,5-tribromobenzene analog inhibits the reaction [Testosterone results in increased activity of AR protein] (PMID 26318274)
- 2,2-(2-chlorophenyl-4'-chlorophenyl)-1,1-dichloroethene inhibits the reaction [Testosterone binds to AR protein] (PMID 2053848)
- 2,3-dibromopropyl-2,4,6-tribromophenyl ether inhibits the reaction [Testosterone results in increased activity of AR protein] (PMID 26318274)
- 2,3-dibromopropyl-2,4,6-tribromophenyl ether metabolite inhibits the reaction [Testosterone results in increased activity of AR protein] (PMID 26318274)
- bicalutamide inhibits the reaction [Testosterone results in increased activity of AR protein] (PMID 26318274)
- Flutamide inhibits the reaction [Testosterone results in increased activity of AR protein] (PMID 26318274)
- hydroxyflutamide inhibits the reaction [Testosterone results in increased activity of AR protein] (PMID 26318274)
- Testosterone binds to and results in increased activity of AR protein (PMID 24375616)
- Toxaphene inhibits the reaction [Testosterone binds to AR protein] (PMID 2053848)
- 2,4,5,2',4',5'-hexachlorobiphenyl promotes the reaction [LHB protein results in increased secretion of Testosterone] (PMID 27832956)
- 3,4,5,3',4'-pentachlorobiphenyl promotes the reaction [LHB protein results in increased secretion of Testosterone] (PMID 27832956)
- LHB protein results in increased secretion of Testosterone (PMID 27832956)
- Water deficiency affects the reaction [Testosterone results in increased expression of NPSR1 mRNA] (PMID 20850559)
- Water deficiency inhibits the reaction [Testosterone results in increased expression of NPSR1 protein] (PMID 20850559)
- [Testosterone co-treated with Water deficiency] results in decreased expression of POMC mRNA (PMID 20850559)
